# Jazf1 (JAZF zinc finger 1)

Organism: Mus musculus
Source: TRRUST v2
Content: regulatory links found by sentence-based text mining and checked by hand

Repressed targets (2):
- Myf6 (myogenic factor 6): PMID 26101156
- Mef2c (myocyte enhancer factor 2C): PMID 26101156
